Protein: UBTF (upstream binding transcription factor)
Species: Homo sapiens
Database: PhosphoSitePlus regulatory sites
Protein type: DNA-binding; Nucleolus; Transcription factor
UniProt: P17480

Modified sites with a known effect (5):
- K232 trimethylation: EVKDSLGkQWSQLSD | domain HMG_box | function: molecular association, regulation | process: chromatin organization, altered; transcription, inhibited | PMID 24234436
- K254 trimethylation: HKALEQRkEYEEIMR | domain HMG_box | function: molecular association, regulation | process: chromatin organization, altered; transcription, inhibited | PMID 24234436
- K352 acetylation: KKCDQKKkDYEVELL | domain HMG_box_2 | function: molecular association, regulation | process: transcription, induced | other binding: DNA (induced) | PMID 21546905
- S389 phosphorylation: INKKQATsPASKKPA | process: transcription, induced | note: rDNA transcription | PMID 24798431
- S412 phosphorylation: EKPKRPVsAMFIFSE | domain HMG_box | function: molecular association, regulation | process: cell growth, induced; transcription, induced | protein binding: ECT2 (induced) | PMID 32350115
